Reaction: 2 S-adenosyl-L-homocysteine + H(+) + NADP(+) + 2 METHIONINE-SYNTHASE-METHYLCOBALAMIN = 2 S-adenosyl-L-methionine + 2 Methionine-synthase-cob-II-alamins + NADPH
Mass and charge balanced.
Compounds:
- S-adenosyl-L-homocysteine (MNXM1102167; chebi:57856), C14H20N6O5S, charge 0, SMILES NC1=NC=NC2=C1N=CN2[C@@H]1O[C@H](CSCC[C@H]([NH3+])C(=O)[O-])[C@@H](O)[C@H]1O
- H(+) (MNXM1; mnx:PROTON), H, charge 1, SMILES [H+]
- NADP(+) (MNXM5; chebi:58349), C21H25N7O17P3, charge -3, SMILES NC(=O)C1=CC=C[N+]([C@@H]2O[C@H](COP(=O)([O-])OP(=O)([O-])OC[C@H]3O[C@@H](N4C=NC5=C4N=CN=C5N)[C@H](OP(=O)([O-])[O-])[C@@H]3O)[C@@H](O)[C@H]2O)=C1
- METHIONINE-SYNTHASE-METHYLCOBALAMIN (MNXM741433; seedM:cpd27445), C69H97CoN16O15P*2, charge -1, SMILES [*][NH2+][C@@H](CC1=CN=CN1[Co-3]123(C)N4C5=C(CCC(N)=O)[C@](C)(CC(N)=O)C4=C(C)C4=[N+]1[C@@](C)([C@H]1[C@H](CC(N)=O)[C@@](C)(CCC(=O)NC[C@@H](C)OP(=O)([O-])O[C@H]6[C@@H](O)[C@@H](N7C=NC8=CC(C)=C(C)C=C87)O[C@@H]6CO)C(=C(C)C6=[N+]2C(=C5)C(C)(C)[C@@H]6CCC(N)=O)N13)[C@@](C)(CC(N)=O)[C@@H]4CCC(N)=O)C([*])=O
- S-adenosyl-L-methionine (MNXM1363767; chebi:59789), C15H23N6O5S, charge 1, SMILES C[S+](CC[C@H]([NH3+])C(=O)[O-])C[C@H]1O[C@@H](N2C=NC3=C2N=CN=C3N)[C@H](O)[C@@H]1O
- Methionine-synthase-cob-II-alamins (MNXM732144; seedM:cpd27507), C68H94CoN16O15P*2, charge -1, SMILES [*][NH2+][C@@H](CC1=CN=CN1[Co-3]123N4C5=C(CCC(N)=O)[C@](C)(CC(N)=O)C4=C(C)C4=[N+]1[C@@](C)([C@H]1[C@H](CC(N)=O)[C@@](C)(CCC(=O)NC[C@@H](C)OP(=O)([O-])O[C@H]6[C@@H](O)[C@@H](N7C=NC8=CC(C)=C(C)C=C87)O[C@@H]6CO)C(=C(C)C6=[N+]2C(=C5)C(C)(C)[C@@H]6CCC(N)=O)N13)[C@@](C)(CC(N)=O)[C@@H]4CCC(N)=O)C([*])=O
- NADPH (MNXM738702; chebi:57783), C21H26N7O17P3, charge -4, SMILES NC(=O)C1=CN([C@@H]2O[C@H](COP(=O)([O-])OP(=O)([O-])OC[C@H]3O[C@@H](N4C=NC5=C4N=CN=C5N)[C@H](OP(=O)([O-])[O-])[C@@H]3O)[C@@H](O)[C@H]2O)C=CC1

The same reaction in each source database:
- ModelSEED: NADP + 2 S-Adenosyl-homocysteine + H+ + 2 METHIONINE-SYNTHASE-METHYLCOBALAMIN = NADPH + 2 S-Adenosyl-L-methionine + 2 Methionine-synthase-cob-II-alamins

Names: methionine synthase cob(II)alamin reductase (methylating); 2.1.1.135-RXN.c; [methionine synthase] reductase; [methionine synthase]-cobalamin methyltransferase (cob(II)alamin reducing); [methionine synthase]-methylcob(I)alamin,S-adenosylhomocysteine:NADP+ oxidoreductase; methionine synthase reductase
EC numbers: 1.16.1.8 ([methionine synthase] reductase)
Source identifiers: ModelSEED rxn17411
MetaNetX MNXR174010
